TRNA-queuosine biosynthesis in Geobacter metallireducens (strain ATCC 53774 / DSM 7210 / GS-15)

Class: tRNA modification

Member: S-adenosylmethionine:tRNA ribosyltransferase-isomerase, gene queA (Gmet_0851), UniProt Q39XD1, EC 2.4.99.17
  7-aminomethyl-7-carbaguanosine(34) in tRNA + S-adenosyl-L-methionine = epoxyqueuosine(34) in tRNA + adenine + L-methionine + 2 H(+) [RHEA:32155]
  Location: Cytoplasm
  Evidence for the pathway: by sequence model
